EC 1.14.19.20, Delta(7)-sterol 5-desaturase (SABIO-RK enzyme)
Other names: Delta(7)-sterol Delta(5)-dehydrogenase; Delta(7)-sterol-C5(6)-desaturase; 5-DES
Class: Oxidoreductases > Acting on paired donors with incorporation of molecular oxygen > With oxidation of a pair of donors resulting in the reduction of molecular oxygen to two molecules of water

Reactions measured:
- 2 H+ + O2 + 2 Ferrocytochrome b5 + 5alpha-Cholest-7-en-3beta-ol <-> 2 H2O + 2 Ferricytochrome b5 + Cholesta-5,7-dien-3beta-ol